# 3-Hydroxy-5-phosphooxypentane-2,4-dione
KEGG compound C20960
Also called: 3-Hydroxy-5-phosphonooxypentane-2,4-dione; 3-Hydroxy-2,4-pentadione-5-phosphate; P-HPD; 3-Hydroxy-2,4-dioxopentyl phosphate

Properties
* Formula: C5H9O7P
* Exact mass: 212.0086
* Mol weight: 212.09

Reactions
* (4S)-4-Hydroxy-5-phosphooxypentane-2,3-dione <=> 3-Hydroxy-5-phosphooxypentane-2,4-dione (R10939, EC 5.3.1.32)
* Glycerone phosphate + Acetyl-CoA <=> 3-Hydroxy-5-phosphooxypentane-2,4-dione + CoA (R11182, EC 2.3.1.245)

Cross-references
* PubChem: 254741421
